RAD21: innate immunity interactions
Curated in InnateDB. Organism: Homo sapiens.

- RAD21 physically associates with IL7R (physical association). two hybrid, PMID 22145905
- RNF2 (RING1B) physically associates with RAD21 (physical association). anti bait coimmunoprecipitation, epithelial cell, prostate gland, PMID 24457600